Organism: Synechococcus sp. (strain WH7803)

Member: Glycogen synthase, gene glgA (SynWH7803_1026), UniProt A5GKI7, EC 2.4.1.21
  [(1->4)-alpha-D-glucosyl](n) + ADP-alpha-D-glucose = [(1->4)-alpha-D-glucosyl](n+1) + ADP + H(+) [RHEA:18189]
  Evidence for the pathway: by sequence model
Member: 1,4-alpha-glucan branching enzyme GlgB, gene glgB (SynWH7803_0756), UniProt A5GJR7, EC 2.4.1.18
  Transfers a segment of a (1->4)-alpha-D-glucan chain to a primary hydroxy group in a similar glucan chain.
  Evidence for the pathway: by sequence model
Member: Glucose-1-phosphate adenylyltransferase, gene glgC (SynWH7803_1298), UniProt A5GLA9, EC 2.7.7.27
  alpha-D-glucose 1-phosphate + ATP + H(+) = ADP-alpha-D-glucose + diphosphate [RHEA:12120]
  Function: Involved in the biosynthesis of ADP-glucose, a building block required for the elongation reactions to produce glycogen. Catalyzes the reaction between ATP and alpha-D-glucose 1-phosphate (G1P) to produce pyrophosphate and ADP-Glc.
  Evidence for the pathway: by sequence model

Pathway: glycogen biosynthesis (glycan biosynthesis) in Synechococcus sp. (strain WH7803).
